Compound: alpha-D-Arabinopyranose 1-phosphate
KEGG compound C16183

Properties:
- Formula: C5H11O8P
- Exact mass: 230.0192
- Mol weight: 230.11

Reactions:
- ATP + D-Arabinose <=> ADP + alpha-D-Arabinopyranose 1-phosphate (R12824, EC 2.7.1.-)
- GTP + alpha-D-Arabinopyranose 1-phosphate <=> Diphosphate + GDP-D-arabinopyranose (R12825, EC 2.7.7.-)

Pathways:
- Amino sugar and nucleotide sugar metabolism (map00520)
- Metabolic pathways (map01100)
- Biosynthesis of nucleotide sugars (map01250)

Cross-references:
- PubChem: 497619656
